A biochemical reaction

[Equation]
4-(gamma-L-Glutamylamino)-(2S)-2-hydroxybutanoyl-[acp] + Ribostamycin <=> Acyl-carrier protein + gamma-L-Glutamyl-butirosin B

[Compounds]
- Acyl-carrier protein (C00229, HSR)
- Ribostamycin (C01759, C17H34N4O10)
- gamma-L-Glutamyl-butirosin B (C18005, C26H48N6O15)
- 4-(gamma-L-Glutamylamino)-(2S)-2-hydroxybutanoyl-[acp] (C18009, C9H15N2O5SR)

[Substrate-product pairs]
- Acyl-carrier protein / 4-(gamma-L-Glutamylamino)-(2S)-2-hydroxybutanoyl-[acp] (RC00039)
- Ribostamycin / gamma-L-Glutamyl-butirosin B (RC00166)

[Pathways]
- Neomycin, kanamycin and gentamicin biosynthesis (map00524)
- Biosynthesis of secondary metabolites (map01110)

Name of this reaction: 4-(gamma-L-glutamylamino)-(S)-2-hydroxybutanoyl-[acp]:ribostamycin 4-(gamma-L-glutamylamino)-(S)-2-hydroxybutanoate transferase
KEGG reaction R08909

[Enzymes]
- ribostamycin 4-(gamma-L-glutamylamino)-(S)-2-hydroxybutanoate transferase (EC 2.3.2.19)

[Orthologs]
- ribostamycin:4-(gamma-L-glutamylamino)-(S)-2-hydroxybutanoyl-[BtrI acyl-carrier protein] 4-(gamma-L-glutamylamino)-(S)-2-hydroxybutanoate transferase (btrH, K13563)

[Cross-references]
- RHEA: 53967
